Curated chemical-gene interactions, Comparative Toxicogenomics Database (part 3 of 3)
Organism: Gadus morhua

- [perfluorooctane sulfonic acid co-treated with the compound co-treated with perfluoro-n-nonanoic acid] results in increased expression of PGR mRNA (PMID 33138996)
- [perfluorooctane sulfonic acid co-treated with the compound co-treated with perfluoro-n-nonanoic acid] results in increased expression of PHF2 mRNA (PMID 33138996)
- [perfluorooctane sulfonic acid co-treated with the compound co-treated with perfluoro-n-nonanoic acid] results in increased expression of PHLDA3 mRNA (PMID 33138996)
- [perfluorooctane sulfonic acid co-treated with the compound co-treated with perfluoro-n-nonanoic acid] results in increased expression of PHYHD1 mRNA (PMID 33138996)
- [perfluorooctane sulfonic acid co-treated with the compound co-treated with perfluoro-n-nonanoic acid] results in increased expression of PI15A mRNA (PMID 33138996)
- [perfluorooctane sulfonic acid co-treated with the compound co-treated with perfluoro-n-nonanoic acid] results in increased expression of PKP2 mRNA (PMID 33138996)
- [perfluorooctane sulfonic acid co-treated with the compound co-treated with perfluoro-n-nonanoic acid] results in increased expression of PLEK mRNA (PMID 33138996)
- [perfluorooctane sulfonic acid co-treated with the compound co-treated with perfluoro-n-nonanoic acid] results in increased expression of PLEKHH2 mRNA (PMID 33138996)
- [perfluorooctane sulfonic acid co-treated with the compound co-treated with perfluoro-n-nonanoic acid] results in increased expression of PLOD1A mRNA (PMID 33138996)
- [perfluorooctane sulfonic acid co-treated with the compound co-treated with perfluoro-n-nonanoic acid] results in increased expression of PLPP3 mRNA (PMID 33138996)
- [perfluorooctane sulfonic acid co-treated with the compound co-treated with perfluoro-n-nonanoic acid] results in increased expression of PLTP mRNA (PMID 33138996)
- [perfluorooctane sulfonic acid co-treated with the compound co-treated with perfluoro-n-nonanoic acid] results in increased expression of PLXDC2 mRNA (PMID 33138996)
- [perfluorooctane sulfonic acid co-treated with the compound co-treated with perfluoro-n-nonanoic acid] results in increased expression of PLXNA3 mRNA (PMID 33138996)
- [perfluorooctane sulfonic acid co-treated with the compound co-treated with perfluoro-n-nonanoic acid] results in decreased expression of PMELA mRNA (PMID 33138996)
- [perfluorooctane sulfonic acid co-treated with the compound co-treated with perfluoro-n-nonanoic acid] results in increased expression of PMP22A mRNA (PMID 33138996)
- [perfluorooctane sulfonic acid co-treated with the compound co-treated with perfluoro-n-nonanoic acid] results in increased expression of POPDC1 mRNA (PMID 33138996)
- [perfluorooctane sulfonic acid co-treated with the compound co-treated with perfluoro-n-nonanoic acid] results in increased expression of PPL mRNA (PMID 33138996)
- [perfluorooctane sulfonic acid co-treated with the compound co-treated with perfluoro-n-nonanoic acid] results in increased expression of PPP1R13L mRNA (PMID 33138996)
- [perfluorooctane sulfonic acid co-treated with the compound co-treated with perfluoro-n-nonanoic acid] results in increased expression of PPP6C mRNA (PMID 33138996)
- [perfluorooctane sulfonic acid co-treated with the compound co-treated with perfluoro-n-nonanoic acid] results in increased expression of PPP6R2B mRNA (PMID 33138996)
- [perfluorooctane sulfonic acid co-treated with the compound co-treated with perfluoro-n-nonanoic acid] results in decreased expression of PREX1 mRNA (PMID 33138996)
- [perfluorooctane sulfonic acid co-treated with the compound co-treated with perfluoro-n-nonanoic acid] results in increased expression of PRICKLE1A mRNA (PMID 33138996)
- [perfluorooctane sulfonic acid co-treated with the compound co-treated with perfluoro-n-nonanoic acid] results in increased expression of PRMT8B mRNA (PMID 33138996)
- [perfluorooctane sulfonic acid co-treated with the compound co-treated with perfluoro-n-nonanoic acid] results in increased expression of PROM1B mRNA (PMID 33138996)
- [perfluorooctane sulfonic acid co-treated with the compound co-treated with perfluoro-n-nonanoic acid] results in increased expression of PRSS12 mRNA (PMID 33138996)
- [perfluorooctane sulfonic acid co-treated with the compound co-treated with perfluoro-n-nonanoic acid] results in increased expression of PSTPIP1A mRNA (PMID 33138996)
- [perfluorooctane sulfonic acid co-treated with the compound co-treated with perfluoro-n-nonanoic acid] results in increased expression of PTGER4B mRNA (PMID 33138996)
- [perfluorooctane sulfonic acid co-treated with the compound co-treated with perfluoro-n-nonanoic acid] results in increased expression of PTGFR mRNA (PMID 33138996)
- [perfluorooctane sulfonic acid co-treated with the compound co-treated with perfluoro-n-nonanoic acid] results in increased expression of PTGIS mRNA (PMID 33138996)
- [perfluorooctane sulfonic acid co-treated with the compound co-treated with perfluoro-n-nonanoic acid] results in increased expression of PTHLHA mRNA (PMID 33138996)
- [perfluorooctane sulfonic acid co-treated with the compound co-treated with perfluoro-n-nonanoic acid] results in increased expression of PTP4A1 mRNA (PMID 33138996)
- [perfluorooctane sulfonic acid co-treated with the compound co-treated with perfluoro-n-nonanoic acid] results in increased expression of PTPRF mRNA (PMID 33138996)
- [perfluorooctane sulfonic acid co-treated with the compound co-treated with perfluoro-n-nonanoic acid] results in increased expression of PXDN mRNA (PMID 33138996)
- [perfluorooctane sulfonic acid co-treated with the compound co-treated with perfluoro-n-nonanoic acid] results in increased expression of PXMP2 mRNA (PMID 33138996)
- [perfluorooctane sulfonic acid co-treated with the compound co-treated with perfluoro-n-nonanoic acid] results in increased expression of RAB33BA mRNA (PMID 33138996)
- [perfluorooctane sulfonic acid co-treated with the compound co-treated with perfluoro-n-nonanoic acid] results in increased expression of RADIL mRNA (PMID 33138996)
- [perfluorooctane sulfonic acid co-treated with the compound co-treated with perfluoro-n-nonanoic acid] results in increased expression of RAI14 mRNA (PMID 33138996)
- [perfluorooctane sulfonic acid co-treated with the compound co-treated with perfluoro-n-nonanoic acid] results in decreased expression of RALGAPB mRNA (PMID 33138996)
- [perfluorooctane sulfonic acid co-treated with the compound co-treated with perfluoro-n-nonanoic acid] results in increased expression of RAMP3 mRNA (PMID 33138996)
- [perfluorooctane sulfonic acid co-treated with the compound co-treated with perfluoro-n-nonanoic acid] results in increased expression of RASGEF1C mRNA (PMID 33138996)
- [perfluorooctane sulfonic acid co-treated with the compound co-treated with perfluoro-n-nonanoic acid] results in increased expression of RASGRF1 mRNA (PMID 33138996)
- [perfluorooctane sulfonic acid co-treated with the compound co-treated with perfluoro-n-nonanoic acid] results in increased expression of RASGRP3 mRNA (PMID 33138996)
- [perfluorooctane sulfonic acid co-treated with the compound co-treated with perfluoro-n-nonanoic acid] results in increased expression of RASSF4A mRNA (PMID 33138996)
- [perfluorooctane sulfonic acid co-treated with the compound co-treated with perfluoro-n-nonanoic acid] results in increased expression of RBM47 mRNA (PMID 33138996)
- [perfluorooctane sulfonic acid co-treated with the compound co-treated with perfluoro-n-nonanoic acid] results in increased expression of RBMS2B mRNA (PMID 33138996)
- [perfluorooctane sulfonic acid co-treated with the compound co-treated with perfluoro-n-nonanoic acid] results in increased expression of RBMS3 mRNA (PMID 33138996)
- [perfluorooctane sulfonic acid co-treated with the compound co-treated with perfluoro-n-nonanoic acid] results in increased expression of RBP2A mRNA (PMID 33138996)
- [perfluorooctane sulfonic acid co-treated with the compound co-treated with perfluoro-n-nonanoic acid] results in decreased expression of RECK mRNA (PMID 33138996)
- [perfluorooctane sulfonic acid co-treated with the compound co-treated with perfluoro-n-nonanoic acid] results in increased expression of RGMA mRNA (PMID 33138996)
- [perfluorooctane sulfonic acid co-treated with the compound co-treated with perfluoro-n-nonanoic acid] results in increased expression of RLBP1B mRNA (PMID 33138996)
- [perfluorooctane sulfonic acid co-treated with the compound co-treated with perfluoro-n-nonanoic acid] results in increased expression of RND1 mRNA (PMID 33138996)
- [perfluorooctane sulfonic acid co-treated with the compound co-treated with perfluoro-n-nonanoic acid] results in increased expression of RND3B mRNA (PMID 33138996)
- [perfluorooctane sulfonic acid co-treated with the compound co-treated with perfluoro-n-nonanoic acid] results in increased expression of RNF130 mRNA (PMID 33138996)
- [perfluorooctane sulfonic acid co-treated with the compound co-treated with perfluoro-n-nonanoic acid] results in increased expression of RTN4RL2A mRNA (PMID 33138996)
- [perfluorooctane sulfonic acid co-treated with the compound co-treated with perfluoro-n-nonanoic acid] results in increased expression of S100A10A mRNA (PMID 33138996)
- [perfluorooctane sulfonic acid co-treated with the compound co-treated with perfluoro-n-nonanoic acid] results in increased expression of S100A10B mRNA (PMID 33138996)
- [perfluorooctane sulfonic acid co-treated with the compound co-treated with perfluoro-n-nonanoic acid] results in increased expression of S1PR2 mRNA (PMID 33138996)
- [perfluorooctane sulfonic acid co-treated with the compound co-treated with perfluoro-n-nonanoic acid] results in increased expression of SASH3 mRNA (PMID 33138996)
- [perfluorooctane sulfonic acid co-treated with the compound co-treated with perfluoro-n-nonanoic acid] results in decreased expression of SCAF4A mRNA (PMID 33138996)
- [perfluorooctane sulfonic acid co-treated with the compound co-treated with perfluoro-n-nonanoic acid] results in increased expression of SCARA5 mRNA (PMID 33138996)
- [perfluorooctane sulfonic acid co-treated with the compound co-treated with perfluoro-n-nonanoic acid] results in increased expression of SCG3 mRNA (PMID 33138996)
- [perfluorooctane sulfonic acid co-treated with the compound co-treated with perfluoro-n-nonanoic acid] results in increased expression of SEMA3AA mRNA (PMID 33138996)
- [perfluorooctane sulfonic acid co-treated with the compound co-treated with perfluoro-n-nonanoic acid] results in increased expression of SEMA3AB mRNA (PMID 33138996)
- [perfluorooctane sulfonic acid co-treated with the compound co-treated with perfluoro-n-nonanoic acid] results in increased expression of SEMA4C mRNA (PMID 33138996)
- [perfluorooctane sulfonic acid co-treated with the compound co-treated with perfluoro-n-nonanoic acid] results in increased expression of SEMA5A mRNA (PMID 33138996)
- [perfluorooctane sulfonic acid co-treated with the compound co-treated with perfluoro-n-nonanoic acid] results in increased expression of SEPTIN12 mRNA (PMID 33138996)
- [perfluorooctane sulfonic acid co-treated with the compound co-treated with perfluoro-n-nonanoic acid] results in increased expression of SERPINH1A mRNA (PMID 33138996)
- [perfluorooctane sulfonic acid co-treated with the compound co-treated with perfluoro-n-nonanoic acid] results in increased expression of SETBP1 mRNA (PMID 33138996)
- [perfluorooctane sulfonic acid co-treated with the compound co-treated with perfluoro-n-nonanoic acid] results in increased expression of SFXN1 mRNA (PMID 33138996)
- [perfluorooctane sulfonic acid co-treated with the compound co-treated with perfluoro-n-nonanoic acid] results in increased expression of SH3BP4 mRNA (PMID 33138996)
- [perfluorooctane sulfonic acid co-treated with the compound co-treated with perfluoro-n-nonanoic acid] results in increased expression of SIK2B mRNA (PMID 33138996)
- [perfluorooctane sulfonic acid co-treated with the compound co-treated with perfluoro-n-nonanoic acid] results in increased expression of SKIA mRNA (PMID 33138996)
- [perfluorooctane sulfonic acid co-treated with the compound co-treated with perfluoro-n-nonanoic acid] results in increased expression of SLC16A3 mRNA (PMID 33138996)
- [perfluorooctane sulfonic acid co-treated with the compound co-treated with perfluoro-n-nonanoic acid] results in increased expression of SLC16A6B mRNA (PMID 33138996)
- [perfluorooctane sulfonic acid co-treated with the compound co-treated with perfluoro-n-nonanoic acid] results in increased expression of SLC16A7 mRNA (PMID 33138996)
- [perfluorooctane sulfonic acid co-treated with the compound co-treated with perfluoro-n-nonanoic acid] results in increased expression of SLC16A9A mRNA (PMID 33138996)
- [perfluorooctane sulfonic acid co-treated with the compound co-treated with perfluoro-n-nonanoic acid] results in increased expression of SLC26A9 mRNA (PMID 33138996)
- [perfluorooctane sulfonic acid co-treated with the compound co-treated with perfluoro-n-nonanoic acid] results in increased expression of SLC2A6 mRNA (PMID 33138996)
- [perfluorooctane sulfonic acid co-treated with the compound co-treated with perfluoro-n-nonanoic acid] results in increased expression of SLC39A1 mRNA (PMID 33138996)
- [perfluorooctane sulfonic acid co-treated with the compound co-treated with perfluoro-n-nonanoic acid] results in increased expression of SLC43A2B mRNA (PMID 33138996)
- [perfluorooctane sulfonic acid co-treated with the compound co-treated with perfluoro-n-nonanoic acid] results in increased expression of SLC47A3 mRNA (PMID 33138996)
- [perfluorooctane sulfonic acid co-treated with the compound co-treated with perfluoro-n-nonanoic acid] results in decreased expression of SLC5A6A mRNA (PMID 33138996)
- [perfluorooctane sulfonic acid co-treated with the compound co-treated with perfluoro-n-nonanoic acid] results in increased expression of SLC7A7 mRNA (PMID 33138996)
- [perfluorooctane sulfonic acid co-treated with the compound co-treated with perfluoro-n-nonanoic acid] results in increased expression of SMAD6 mRNA (PMID 33138996)
- [perfluorooctane sulfonic acid co-treated with the compound co-treated with perfluoro-n-nonanoic acid] results in increased expression of SMC1B mRNA (PMID 33138996)
- [perfluorooctane sulfonic acid co-treated with the compound co-treated with perfluoro-n-nonanoic acid] results in increased expression of SMOC2 mRNA (PMID 33138996)
- [perfluorooctane sulfonic acid co-treated with the compound co-treated with perfluoro-n-nonanoic acid] results in increased expression of SMTNL mRNA (PMID 33138996)
- [perfluorooctane sulfonic acid co-treated with the compound co-treated with perfluoro-n-nonanoic acid] results in increased expression of SMYD1B mRNA (PMID 33138996)
- [perfluorooctane sulfonic acid co-treated with the compound co-treated with perfluoro-n-nonanoic acid] results in increased expression of SNAI1A mRNA (PMID 33138996)
- [perfluorooctane sulfonic acid co-treated with the compound co-treated with perfluoro-n-nonanoic acid] results in increased expression of SNX10B mRNA (PMID 33138996)
- [perfluorooctane sulfonic acid co-treated with the compound co-treated with perfluoro-n-nonanoic acid] results in increased expression of SOCS3B mRNA (PMID 33138996)
- [perfluorooctane sulfonic acid co-treated with the compound co-treated with perfluoro-n-nonanoic acid] results in increased expression of SOX7 mRNA (PMID 33138996)
- [perfluorooctane sulfonic acid co-treated with the compound co-treated with perfluoro-n-nonanoic acid] results in increased expression of SP5A mRNA (PMID 33138996)
- [perfluorooctane sulfonic acid co-treated with the compound co-treated with perfluoro-n-nonanoic acid] results in increased expression of SPAG1 mRNA (PMID 33138996)
- [perfluorooctane sulfonic acid co-treated with the compound co-treated with perfluoro-n-nonanoic acid] results in increased expression of SPARC mRNA (PMID 33138996)
- [perfluorooctane sulfonic acid co-treated with the compound co-treated with perfluoro-n-nonanoic acid] results in decreased expression of SRL mRNA (PMID 33138996)
- [perfluorooctane sulfonic acid co-treated with the compound co-treated with perfluoro-n-nonanoic acid] results in increased expression of SRPX mRNA (PMID 33138996)
- [perfluorooctane sulfonic acid co-treated with the compound co-treated with perfluoro-n-nonanoic acid] results in increased expression of STAR mRNA (PMID 33138996)
- [perfluorooctane sulfonic acid co-treated with the compound co-treated with perfluoro-n-nonanoic acid] results in increased expression of STAT3 mRNA (PMID 33138996)
- [perfluorooctane sulfonic acid co-treated with the compound co-treated with perfluoro-n-nonanoic acid] results in increased expression of STX19 mRNA (PMID 33138996)
- [perfluorooctane sulfonic acid co-treated with the compound co-treated with perfluoro-n-nonanoic acid] results in increased expression of STXBP1A mRNA (PMID 33138996)
- [perfluorooctane sulfonic acid co-treated with the compound co-treated with perfluoro-n-nonanoic acid] results in increased expression of SUSD2 mRNA (PMID 33138996)
- [perfluorooctane sulfonic acid co-treated with the compound co-treated with perfluoro-n-nonanoic acid] results in increased expression of TAP1 mRNA (PMID 33138996)
- [perfluorooctane sulfonic acid co-treated with the compound co-treated with perfluoro-n-nonanoic acid] results in decreased expression of TBC1D25 mRNA (PMID 33138996)
- [perfluorooctane sulfonic acid co-treated with the compound co-treated with perfluoro-n-nonanoic acid] results in increased expression of TDH2 mRNA (PMID 33138996)
- [perfluorooctane sulfonic acid co-treated with the compound co-treated with perfluoro-n-nonanoic acid] results in increased expression of TENT5A mRNA (PMID 33138996)
- [perfluorooctane sulfonic acid co-treated with the compound co-treated with perfluoro-n-nonanoic acid] results in decreased expression of TERT mRNA (PMID 33138996)
- [perfluorooctane sulfonic acid co-treated with the compound co-treated with perfluoro-n-nonanoic acid] results in increased expression of TEX11 mRNA (PMID 33138996)
- [perfluorooctane sulfonic acid co-treated with the compound co-treated with perfluoro-n-nonanoic acid] results in increased expression of TEX2 mRNA (PMID 33138996)
- [perfluorooctane sulfonic acid co-treated with the compound co-treated with perfluoro-n-nonanoic acid] results in increased expression of TFPI2 mRNA (PMID 33138996)
- [perfluorooctane sulfonic acid co-treated with the compound co-treated with perfluoro-n-nonanoic acid] results in increased expression of TGFB1A mRNA (PMID 33138996)
- [perfluorooctane sulfonic acid co-treated with the compound co-treated with perfluoro-n-nonanoic acid] results in increased expression of TGFB2 mRNA (PMID 33138996)
- [perfluorooctane sulfonic acid co-treated with the compound co-treated with perfluoro-n-nonanoic acid] results in increased expression of TGFB3 mRNA (PMID 33138996)
- [perfluorooctane sulfonic acid co-treated with the compound co-treated with perfluoro-n-nonanoic acid] results in increased expression of TGFBR3 mRNA (PMID 33138996)
- [perfluorooctane sulfonic acid co-treated with the compound co-treated with perfluoro-n-nonanoic acid] results in increased expression of TGM1L1 mRNA (PMID 33138996)
- [perfluorooctane sulfonic acid co-treated with the compound co-treated with perfluoro-n-nonanoic acid] results in increased expression of TGM2B mRNA (PMID 33138996)
- [perfluorooctane sulfonic acid co-treated with the compound co-treated with perfluoro-n-nonanoic acid] results in increased expression of THBS3A mRNA (PMID 33138996)
- [perfluorooctane sulfonic acid co-treated with the compound co-treated with perfluoro-n-nonanoic acid] results in decreased expression of TIAM2A mRNA (PMID 33138996)
- [perfluorooctane sulfonic acid co-treated with the compound co-treated with perfluoro-n-nonanoic acid] results in increased expression of TIMP3 mRNA (PMID 33138996)
- [perfluorooctane sulfonic acid co-treated with the compound co-treated with perfluoro-n-nonanoic acid] results in decreased expression of TMC8 mRNA (PMID 33138996)
- [perfluorooctane sulfonic acid co-treated with the compound co-treated with perfluoro-n-nonanoic acid] results in increased expression of TMEM100 mRNA (PMID 33138996)
- [perfluorooctane sulfonic acid co-treated with the compound co-treated with perfluoro-n-nonanoic acid] results in increased expression of TMEM150C mRNA (PMID 33138996)
- [perfluorooctane sulfonic acid co-treated with the compound co-treated with perfluoro-n-nonanoic acid] results in increased expression of TMEM158 mRNA (PMID 33138996)
- [perfluorooctane sulfonic acid co-treated with the compound co-treated with perfluoro-n-nonanoic acid] results in increased expression of TMEM168B mRNA (PMID 33138996)
- [perfluorooctane sulfonic acid co-treated with the compound co-treated with perfluoro-n-nonanoic acid] results in increased expression of TMEM45A mRNA (PMID 33138996)
- [perfluorooctane sulfonic acid co-treated with the compound co-treated with perfluoro-n-nonanoic acid] results in increased expression of TNFRSFA mRNA (PMID 33138996)
- [perfluorooctane sulfonic acid co-treated with the compound co-treated with perfluoro-n-nonanoic acid] results in increased expression of TNFSF10 mRNA (PMID 33138996)
- [perfluorooctane sulfonic acid co-treated with the compound co-treated with perfluoro-n-nonanoic acid] results in increased expression of TNS2B mRNA (PMID 33138996)
- [perfluorooctane sulfonic acid co-treated with the compound co-treated with perfluoro-n-nonanoic acid] results in increased expression of TNS3 mRNA (PMID 33138996)
- [perfluorooctane sulfonic acid co-treated with the compound co-treated with perfluoro-n-nonanoic acid] results in increased expression of TSHZ3A mRNA (PMID 33138996)
- [perfluorooctane sulfonic acid co-treated with the compound co-treated with perfluoro-n-nonanoic acid] results in increased expression of TSPAN2B mRNA (PMID 33138996)
- [perfluorooctane sulfonic acid co-treated with the compound co-treated with perfluoro-n-nonanoic acid] results in increased expression of TTC28 mRNA (PMID 33138996)
- [perfluorooctane sulfonic acid co-treated with the compound co-treated with perfluoro-n-nonanoic acid] results in increased expression of TTC36 mRNA (PMID 33138996)
- [perfluorooctane sulfonic acid co-treated with the compound co-treated with perfluoro-n-nonanoic acid] results in increased expression of TUFT1A mRNA (PMID 33138996)
- [perfluorooctane sulfonic acid co-treated with the compound co-treated with perfluoro-n-nonanoic acid] results in decreased expression of UBE2O mRNA (PMID 33138996)
- [perfluorooctane sulfonic acid co-treated with the compound co-treated with perfluoro-n-nonanoic acid] results in increased expression of UBL3A mRNA (PMID 33138996)
- [perfluorooctane sulfonic acid co-treated with the compound co-treated with perfluoro-n-nonanoic acid] results in decreased expression of UNC5A mRNA (PMID 33138996)
- [perfluorooctane sulfonic acid co-treated with the compound co-treated with perfluoro-n-nonanoic acid] results in decreased expression of UNC5D mRNA (PMID 33138996)
- [perfluorooctane sulfonic acid co-treated with the compound co-treated with perfluoro-n-nonanoic acid] results in decreased expression of USF3 mRNA (PMID 33138996)
- [perfluorooctane sulfonic acid co-treated with the compound co-treated with perfluoro-n-nonanoic acid] results in increased expression of VAT1 mRNA (PMID 33138996)
- [perfluorooctane sulfonic acid co-treated with the compound co-treated with perfluoro-n-nonanoic acid] results in increased expression of VAV1 mRNA (PMID 33138996)
- [perfluorooctane sulfonic acid co-treated with the compound co-treated with perfluoro-n-nonanoic acid] results in increased expression of VEGFC mRNA (PMID 33138996)
- [perfluorooctane sulfonic acid co-treated with the compound co-treated with perfluoro-n-nonanoic acid] results in increased expression of VEGFD mRNA (PMID 33138996)
- [perfluorooctane sulfonic acid co-treated with the compound co-treated with perfluoro-n-nonanoic acid] results in increased expression of VGLL4B mRNA (PMID 33138996)
- [perfluorooctane sulfonic acid co-treated with the compound co-treated with perfluoro-n-nonanoic acid] results in increased expression of WASA mRNA (PMID 33138996)
- [perfluorooctane sulfonic acid co-treated with the compound co-treated with perfluoro-n-nonanoic acid] results in increased expression of WDR17 mRNA (PMID 33138996)
- [perfluorooctane sulfonic acid co-treated with the compound co-treated with perfluoro-n-nonanoic acid] results in increased expression of WNT7AA mRNA (PMID 33138996)
- [perfluorooctane sulfonic acid co-treated with the compound co-treated with perfluoro-n-nonanoic acid] results in increased expression of XPNPEP2 mRNA (PMID 33138996)
- [perfluorooctane sulfonic acid co-treated with the compound co-treated with perfluoro-n-nonanoic acid] results in increased expression of YRK mRNA (PMID 33138996)
- [perfluorooctane sulfonic acid co-treated with the compound co-treated with perfluoro-n-nonanoic acid] results in increased expression of ZBTB46 mRNA (PMID 33138996)
- [perfluorooctane sulfonic acid co-treated with the compound co-treated with perfluoro-n-nonanoic acid] results in decreased expression of ZFAT mRNA (PMID 33138996)
- [perfluorooctane sulfonic acid co-treated with the compound co-treated with perfluoro-n-nonanoic acid] results in increased expression of ZNF503 mRNA (PMID 33138996)
- [perfluorooctane sulfonic acid co-treated with the compound co-treated with perfluoro-n-nonanoic acid] results in decreased expression of ZNF646 mRNA (PMID 33138996)

Compound: perfluorooctanoic acid (MeSH C023036)
